Pathway: flavonoid biosynthesis
Organism: Synechocystis sp. (strain ATCC 27184 / PCC 6803 / Kazusa)

Class: Secondary metabolite biosynthesis

Member: Putative dihydroflavonol 4-reductase, gene dfrA (slr1706), UniProt P73212, EC 1.1.1.219
  a (2R,3S,4S)-leucoanthocyanidin + NADP(+) = a (2R,3R)-dihydroflavonol + NADPH + H(+) [RHEA:54444]
